DEGS1: innate immunity interactions
Curated in InnateDB. Organism: Homo sapiens.

EGR1 interacts with DEGS1 (physical association; DEGS1 dna). chromatin immunoprecipitation assay, prostate cancer cell line, PMID 19032775